Target: OSCP1
Organism: Homo sapiens
Identifier: Q8WVF1
Protein name: Protein OSCP1

Regulation collected from pathway and interaction resources:
- hsa-miR-638 targets the mRNA of OSCP1 [miRTarBase; PMID 23554459]

Intercellular roles and location: intracellular, plasma membrane